Sanguinarine (cpd03677) in ModelSEED biochemistry

formula C20H14NO4, charge 1, mass 332.0; SMILES C[n+]1cc2c3c(ccc2c2ccc4cc5c(cc4c21)OCO5)OCO3; InChIKey INVGWHRKADIJHF-UHFFFAOYSA-N

Synonyms: 13-methyl-2H,10H-[1,3]dioxolo[4,5-i][1,3]dioxolo[4',5':4,5]benzo[1,2-c]phenanthridinium; 13-methyl[1,3]benzodioxolo[5,6-c]-1,3-dioxolo[4,5-i]phenanthridinium

KEGG C06162; MetaCyc SANGUINARINE; ChEBI 17183

Formed in:
- O2 + H+ + Dihydrosanguinarine => H2O2 + Sanguinarine (rxn03218, EC 1.5.3.12)
Consumed in:
- Sanguinarine + NADH-P-OR-NOP <=> Dihydrosanguinarine + NAD-P-OR-NOP (rxn25471)
- NADPH + Sanguinarine <=> NADP + Dihydrosanguinarine (rxn37409)
- NADH + Sanguinarine <=> NAD + Dihydrosanguinarine (rxn37410)